Dichlorvos
Lumbricus terrestris, Comparative Toxicogenomics Database, MeSH D004006

Interactions in context:
- Dichlorvos results in increased phosphorylation of and results in decreased activity of ACHE protein (PMID 17705652)
- pralidoxime inhibits the reaction [Dichlorvos results in increased phosphorylation of and results in decreased activity of ACHE protein] (PMID 17705652)
